Integrated schematic diagram of the synergistic amplification network of bone-muscle crosstalk in SONFH driven by critical molecular bridges
Bone and muscle crosstalk in steroid-induced osteonecrosis of the femoral head: a four-axis pathophysiological framework. Yan Yan, et al. Front Immunol. 2026 Apr 01;17(NA). PMC13078987, F8

Integrated schematic diagram of the synergistic amplification network of bone-muscle crosstalk in SONFH driven by critical molecular bridges. GCs initiate the pathological cascade by disrupting the Blood Supply Axis (Axis 1), leading to microcirculatory impairment via the downregulation of HIF-1α, VEGF, and eNOS. This severe ischemia acts as an amplifying engine, triggering Molecular Bridge I (Oxidative Stress Cascade), where the overproduction of ROS activates PPARγ within the Lipid Metabolism Axis (Axis 2). This induces severe lipotoxicity, accelerating BMSC adipogenesis and causing widespread fat infiltration in both bone and muscle tissues. Convergently, ischemic and lipotoxic damage triggers Molecular Bridge II (Inflammatory-Immune Feedback), driving macrophage M1 polarization and Th17/Treg cell imbalance within the Inflammation-Immune Axis (Axis 3). The resulting release of key pro-inflammatory cytokines, notably TNF-α and IL-6, acts as a powerful dual-tissue disruptor. Within the bone microenvironment, these cytokines upregulate RANKL via NF-κB signaling, inducing osteoclast hyperactivity. Concurrently, within the muscle microenvironment, they strongly upregulate MuRF1 and Atrogin-1 via FoxO signaling, executing severe myofibrillar atrophy. Ultimately, this simultaneous destruction converges on the Mechanical Axis (Axis 4), initiating a vicious biomechanical cycle where fragile bone and weakened muscle mutually exacerbate stress, inevitably precipitating the final structural collapse of the femoral head and macroscopic muscle degeneration. Thick arrows indicate the overarching multi-axis sequential progression and inter-axis molecular bridges. Thin solid arrows denote intra-axis molecular activation or pathological pathways. Upward and downward arrows (↑/↓) denote the pathological upregulation or downregulation of specific targets, respectively
